Target: ZNF7
Organism: Homo sapiens
Identifier: P17097
Protein name: Zinc finger protein 7

Regulation collected from pathway and interaction resources:
MAPK3 (Mitogen-activated protein kinase 3) acts on ZNF7 [HPRD, PhosphoPoint; PMID 9155018]
Binding partners, no direction known: RPL7 [HPRD, Lit-BM-17; PMID 9268371]; TADA3 [HPRD, SPIKE; PMID 16169070]

Intercellular roles and location: intracellular
NetPath pathways: Alpha6 Beta4 Integrin